Target: Cx43
Class: ion channel
Family: Connexins and Pannexins
Genes: human GJA1; mouse Gja1; rat Gja1

Ligands:
1. Endogenous: Ca2+ (inhibitor, non-selective; human; blocked by raising external Ca2+)
2. Approved drug: flufenamic acid (inhibitor, non-selective; human)
3. carbenoxolone (inhibitor, non-selective; human)
4. octanol (inhibitor, non-selective; human)